OptFlux repository model iAbaylyiV4: anaerobic energy metabolism (invertebrates, cytosol)
Organism: Acinetobacter baylyi ADP1
1 reaction and 1 gene.
The model file names no subsystems; reactions are grouped by the subsystem or pathway that their identifiers have in BiGG, VMH, KEGG or MetaCyc, so a group may be only a fragment of its pathway.

- oxaloacetate + gtp → gdp + phosphoenolpyruvate + co2 in the cytosol. phosphoenolpyruvate carboxykinase (gtp), encoded by ACIAD_RS12815 [ACIAD2842].